Glycylpeptide N-tetradecanoyltransferase (gene NMT2, UniProt Q5VUC7, HMDBP10650, locus 10p13)

Organism: Homo sapiens
Type: enzyme
General function: Involved in glycylpeptide N-tetradecanoyltransferase activity
Specific function: Adds a myristoyl group to the N-terminal glycine residue of certain cellular proteins
Domains: NMT (PF01233), NMT_C (PF02799)

Associated metabolites
Tetradecanoyl-CoA

Gene Ontology
Function: n-acyltransferase activity; glycylpeptide n-tetradecanoyltransferase activity; acyltransferase activity; transferase activity, transferring acyl groups other than amino-acyl groups; transferase activity, transferring acyl groups; transferase activity; catalytic activity
Process: n-terminal protein myristoylation; n-terminal protein lipidation; protein amino acid lipidation; protein modification process; macromolecule modification; macromolecule metabolic process; metabolic process